Organism: Shewanella sp W3-18-1
Source: RegPrecise 3
Regulator type: Transcription factor
Size: 9 genes in 4 operons
Method: comparative genomics reconstruction; positions are relative to the first gene's start codon

Regulated operons:
- guaB-guaA. Site: TATAATCCCGCCGCAATATT at -58 (score 4.5). Genes: guaB (Sputw3181_1361): Inosine-5'-monophosphate dehydrogenase (EC 1.1.1.205); guaA (Sputw3181_1362): GMP synthase [glutamine-hydrolyzing] (EC 6.3.5.2).
- purE-purK. Site: TATTATTCTGCGCCATGATG at -113 (score 4.8). Genes: purE (Sputw3181_3124): Phosphoribosylaminoimidazole carboxylase catalytic subunit (EC 4.1.1.21); purK (Sputw3181_3125): Phosphoribosylaminoimidazole carboxylase ATPase subunit (EC 4.1.1.21).
- gcvT-gcvH-gcvP. Site: TATAATTTCGCCGCATTTTA at -84 (score 5.6). Genes: gcvT (Sputw3181_0730): Aminomethyltransferase (glycine cleavage system T protein) (EC 2.1.2.10); gcvH (Sputw3181_0731): Glycine cleavage system H protein; gcvP (Sputw3181_0732): Glycine dehydrogenase [decarboxylating] (glycine cleavage system P protein) (EC 1.4.4.2).
- purM-purN. Site: TAGAATACCGCCGCATAAAA at -52 (score 5.6). Genes: purM (Sputw3181_2426): Phosphoribosylformylglycinamidine cyclo-ligase (EC 6.3.3.1); purN (Sputw3181_2427): Phosphoribosylglycinamide formyltransferase (EC 2.1.2.2).

Regulon: PUR regulon
Biological process: Purine metabolism
Regulator family: [Other]
Regulog: PUR - Shewanellaceae
